One subsystem of iEcDH1_1363, a genome-scale metabolic model of Escherichia coli DH1: 1 reaction.
The model file names no subsystems; reactions are grouped by the subsystem or pathway that their identifiers have in BiGG, VMH, KEGG or MetaCyc, so a group may be only a fragment of its pathway.

Boundary reactions, extracellular space, leaves the system: Gamma-butyrobetaine.

Subsystem: gamma-butyrobetaine degradation I